Trimethyl Ammonium Compounds
Homo sapiens, Comparative Toxicogenomics Database, MeSH D050337

Effects on cell and tissue processes:
- [Zoledronic Acid affects regulation of cellular metabolic process] which results in decreased abundance of Trimethyl Ammonium Compounds, in Kidney Tubules, Proximal, Epithelial Cells, Cell Line (PMID 28871336)
